Pathway figure: Control by the cAMP pathway of mitochondria
Paper: Mitochondria, Oxidative Stress, cAMP Signalling and Apoptosis: A Crossroads in Lymphocytes of Multiple Sclerosis, a Possible Role of Nutraceutics. Anna Signorile, et al. Antioxidants (Basel). 2021 Jan;10(1):21. PMC7823468, F4

Caption: Control by the cAMP pathway of mitochondria. PKA-dependent phosphorylation of CREB activates the PGC-1 alpha transcription cascade promoting the expression of nuclear genes coding for OXPHOS subunits and mitochondrial transcription factor (TFAM) []. In addition to the nucleus, CREB resides inside mitochondria, where it binds to the D-loop of mitochondrial DNA inducing expression of structural OXPHOS components [,]. PKA-dependent phosphorylation of the NDUFS4 subunit increases its import into mitochondria and assembly in complex I [,,]. sAC-dependent cAMP production also promotes the complex I, IV and V activities [,,,]. PKA-dependent phosphorylation of DRP1, inhibits its pro-fission activity, thus promoting mitochondrial fusion and respiration [,]. sAC-dependent cAMP stabilizes SIRT3 expression and OPA1 proteolytic processing promoting mitochondrial fusion and resistance to apoptosis []. The nutraceutics are shown in green, closed to the target molecules, for details see the text. The cAMP/PKA pathway is shown in red, the nuclear protein transport in bluette and the mitochondrial protein import in yellow.
